MNXR203964: reaction in the MetaNetX namespace

Reaction: Vanillylmandelic acid (MNXM730642) [side 1] = Vanillylmandelic acid (MNXM730642) [side 2]
Mass and charge balanced. Transport between compartments.

The same reaction in each source database:
- VMH 3MOX4HOXMte: 3-Methoxy-4-hydroxymandelate [cytosol] => 3-Methoxy-4-hydroxymandelate [extracellular]
- VMH 3MOX4HOXMtm: 3-Methoxy-4-hydroxymandelate [mitochondrion] => 3-Methoxy-4-hydroxymandelate [cytosol]
